prolonged, estrus cycle leads to Increased, prolactin exposure
Key event relationship 1112, AOP-Wiki
Upstream event: prolonged, estrus cycle
Downstream event: Increased, prolactin exposure

Part of:
- GnRH pulse disruption leading to mammary adenomas and carcinomas in the SD rat. (AOP 168)